Automatic matches of the figure's words to Homo sapiens gene names (unchecked): ANGPT1, ANGPT2, ANGPT4, AREG, BDNF, CSF1, EFNA1, EFNA2, EFNA3, EFNA4, EFNA5, EGF, EREG, FGF1, FGF10, FGF16, FGF17, FGF18, FGF19, FGF2, FGF20, FGF21, FGF22, FGF23, FGF3, FGF4, FGF5, FGF6, FGF7, FGF8, FGF9, FLT3LG, HGF, IGF1, IGF2, INS, KITLG, NGF, NTF3, NTF4, PDGFA, PDGFB, PDGFC, PDGFD, PGF, TGFA, VEGFA, VEGFB, VEGFC, VEGFD, PIK3CA, PIK3CB, PIK3CD, PIK3CG, PIK3R3, PIK3R4, PIK3R5, PIK3R6, PIK3R1, PIK3R2, PTEN, AKT1, AKT2, AKT3, MTOR, RPTOR, EIF4EBP1, RPS6KB1, RPS6KB2

Caption: The mTOR signalling pathway and the role of mTOR inhibitors in endometriosis. PTEN, phosphatase and tensin homologue; mTOR, mammalian target of rapamycin; PI3K, phosphatidylinositol 3-kinase; Akt, protein kinase B; mTORC1, mammalian target of rapamycin Complex 1; 4EBP1, eukaryotic translation initiation factor 4E-binding protein 1; P70S6K, 70-kDa ribosomal protein S6 kinase
Paper: mTOR inhibitors as potential therapeutics for endometriosis: a narrative review. Akiko Nakamura, et al. Mol Hum Reprod. 2024 Dec;30(12). PMC11634386, F1
Pathway figure: MTOR signalling pathway and the role of mTOR inhibitors in endometriosis
